MNXR175830: heme detoxification protein

Reaction: beta-hematin (MNXM736170) = 2 Fe-protoporphyrin IX (MNXM737849)
Mass and charge balanced.
EC numbers: 4.99.1.8 (heme ligase)

The same reaction in each source database:
- ModelSEED rxn21121 (heme detoxification protein; Fe3+:ferriprotoporphyrin IX ligase (beta-hematin-forming); HDP; RXN-10785.c; heme ligase; hemozoin synthase): 2 Fe-protoporphyrin IX = beta-hematin
